Kinetic measurements of one enzymatic reaction
Methanocaldococcus jannaschii: phosphodiesterase I (EC 3.1.4.1).
  forward direction; rate law Michaelis-Menten; recombinant; pH 9.8, 70 °C; kcat 8.6 ± 0.5 s^-1, kcat/Km(4-Nitrophenyl phosphocholine) 2600 M^-1 s^-1, concentration(Ni2+) 0.001 M, Km(4-Nitrophenyl phosphocholine) 0.00333 ± 0.0005 M, concentration(4-Nitrophenyl phosphocholine) 0 to 0.01 M, concentration(unknown compound) 2e-05 mg/ml
  forward direction; rate law Michaelis-Menten; recombinant; pH 9.8, 70 °C; concentration(Mn2+) 2e-05 M, Km(4-Nitrophenyl phosphocholine) 0.00153 ± 0.0001 M, kcat 52.9 ± 1 s^-1, concentration(4-Nitrophenyl phosphocholine) 0 to 0.008 M, concentration(unknown compound) 2e-05 mg/ml, kcat/Km(4-Nitrophenyl phosphocholine) 3.5e+04 M^-1 s^-1
Streptomyces chromofuscus: phospholipase D (EC 3.1.4.4), pld (Q8KRU5). Source: Mutagenesis of putative catalytic and regulatory residues of Streptomyces chromofuscus phospholipase D differentially modifies phosphatase and phosphodiesterase activities (PMID 14557260).
  forward direction; cofactor Ca2+; recombinant; pH 8; kcat/Km(4-Nitrophenyl phosphocholine) 271 M^-1 s^-1, Km(4-Nitrophenyl phosphocholine) 0.0071 M, kcat 1.9 s^-1, Kd(Ca2+) 0.0009 M
  forward direction
  forward direction; cofactor Ca2+

Reaction: H2O + 4-Nitrophenyl phosphocholine <-> 4-Nitrophenyl phosphate + Choline (SABIO-RK)